a [beta-tubulin]-(gamma-(poly-alpha-L-glutamyl)-L-glutamyl)-L-glutamate (cpd45093) in ModelSEED biochemistry

formula C20H25N4O12R3, charge -2; SMILES *[NH2+][C@@H](CCC(=O)N[C@@H](CCC(=O)[O-])C(=O)N[C@@H](CCC(=O)[O-])C(=O)N[C@@H](CCC(=O)[O-])C(=O)O*)C(*)=O

MetaCyc Beta-tubulin-n-a-Glu-g-Glu-Glu

Formed in:
- ATP + L-Glutamate + Protein-alpha-L-Glutamates <=> ADP + Phosphate + H+ + a [beta-tubulin]-(gamma-(poly-alpha-L-glutamyl)-L-glutamyl)-L-glutamate (rxn58402)
- ATP + L-Glutamate + a [beta-tubulin]-(alpha-L-glutamyl-gamma-L-glutamyl)-L-glutamate <=> ADP + Phosphate + H+ + a [beta-tubulin]-(gamma-(poly-alpha-L-glutamyl)-L-glutamyl)-L-glutamate (rxn60051)